Signaling Pathway for Butanol Production in Clostridium beijerinckii NRRL B-598 (SBML model, repository sybila/biodivine-boolean-models)

Publication: PMID 30718562, PMID 29843608

Compartments: extracellular; cytosol

Species
- phosphorylation [extracellular]: symbol S_3; fixed
- NAD(P)H [extracellular]: symbol S_12; fixed
- glucose [extracellular]: symbol S_22; fixed
- NADH [extracellular]: symbol S_24; fixed
- sigA [extracellular]: symbol S_29; fixed. σ factor; family sigma 70; GenBank locus tag in reference sequence NZ_CP011966.2: X276_22455
- PTS [extracellular]: symbol S_47; fixed. PTS converts carbohydrates into phosphoesters; containing genes: ptsI, ptsH, hprK, manIIAB, manIIC (X276_23240, X276_02985), manIID (X276_23235, X276_02990), manIIB, manIIA
- spoIIE [extracellular]: symbol S_49; fixed
- ctfA [cytosol]: symbol S_1; initial 0; levels 0-1. CoA transferase subunit A; part of the sol operon; KEGG: Cbei_3833, Cbei_2654
- spo0A [cytosol]: symbol S_2; initial 0; levels 0-1. sporulation stage 0 transcription factor. GenBank locus tag in reference sequence NZ_CP011966.2: X276_RS08400
- butyric acid [cytosol]: symbol S_4; initial 0; levels 0-1
- gap-pgk-tpi-pgm- X276_23705-eno [cytosol]: symbol S_5; initial 0; levels 0-1; fixed. Genes for the enzymes involved in the subsequent C-3 part of glycolysis
- sporulation [cytosol]: symbol S_6; initial 0; levels 0-1
- acetone [cytosol]: symbol S_7; initial 0; levels 0-1
- ack [cytosol]: symbol S_8; initial 0; levels 0-1. acetate kinase; X276_20705; Cbei_1165
- bcd [cytosol]: symbol S_9; initial 0; levels 0-1. butyryl-CoA dehydrogenase; K00248 ; KEGG: Cbei_0322
- ptb [cytosol]: symbol S_10; initial 0; levels 0-1. phosphate butyryltransferase; GenBank locus tag in reference sequence NZ_CP011966.2: X276_25645; Cbei_4899
- crt [cytosol]: symbol S_11; initial 0; levels 0-1. enoyl-CoA hydratase; K01715; KEGG: Cbei_0322
- sigF [cytosol]: symbol S_13; initial 0; levels 0-1. sporulation sigma factor SigF; GenBank locus tag in reference sequence NZ_CP011966.2: X276_22650
- sigG [cytosol]: symbol S_14; initial 0; levels 0-1. GenBank locus tag in reference sequence NZ_CP011966.2: X276_20920
- ferredoxin [cytosol]: symbol S_15; initial 0; levels 0-1
- butyrate [cytosol]: symbol S_16; initial 0; levels 0-1. n-butanoate https://biocyc.org/META/NEW-IMAGE?type=PATHWAY&object=PWY-6594
- acetoacetate [cytosol]: symbol S_17; initial 0; levels 0-1
- pgi [cytosol]: symbol S_18; initial 0; levels 0-1; fixed. Gene encodes a member of the glucose phosphate isomerase protein family. X276_25070
- pta [cytosol]: symbol S_19; initial 0; levels 0-1. Phosphate acetyltransferase; X276_20710; Cbei_1164
- acetoacetyl-CoA [cytosol]: symbol S_20; initial 0; levels 0-1
- bdhAB [cytosol]: symbol S_21; initial 0; levels 0-1. butanol dehydrogenase; K00100 Source: https://www.genome.jp/kegg-bin/show_pathway?org_name=cbe&mapno=00650&mapscale=1.0&show_description=hide
- spoIIA+p [cytosol]: symbol S_23; initial 0; levels 0-1. phosphorylaion spoIIA by spoIIAB
- sigK [cytosol]: symbol S_25; initial 0; levels 0-1. GenBank locus tag in reference sequence NZ_CP011966.2: X276_20950
- acetyl-CoA [cytosol]: symbol S_26; initial 0; levels 0-1
- 3-hydroxybutyryl-CoA [cytosol]: symbol S_27; initial 0; levels 0-1
- ctfB [cytosol]: symbol S_28; initial 0; levels 0-1. scoB; CoA transferase subunit B; part of the sol operon; K01029; KEGG: Cbei_3834, Cbei_2653
- sigE [cytosol]: symbol S_30; initial 0; levels 0-1. sporulation sigma factor SigE
- cell membrane [cytosol]: symbol S_31; initial 0; levels 0-1. It seemed that butanol could disrupt fluidity and function of the cell membrane. Destroyed cell membrane causes cell death
- acetaldehyde [cytosol]: symbol S_32; initial 0; levels 0-1
- fba [cytosol]: symbol S_33; initial 0; levels 0-1; fixed. fructose bisphosphate aldolase; X276_17335 and X276_11155; KEGG: Cbei_1903
- Rnf [cytosol]: symbol S_34; initial 0; levels 0-1; fixed. complex of genes: X276_14415, 14410, 14405, 14400, 14395, 14390, 14385
- ald [cytosol]: symbol S_35; initial 0; levels 0-1. aldehyde dehydrogenase, butanol (solvent) producer; part of the sol operon. GenBank locus tag in reference sequence NZ_CP011966.2: X276_RS20360; KEGG: Cbei_3832; key enzyme in the formation of butyraldehyde from butyryl-CoA; corresponding to adhE1 in C. acetobutylicum
- pyruvate [cytosol]: symbol S_36; initial 0; levels 0-1. Pyruvate is the product of glucose. Solvents (ABE) inhibit glucose uptake (due to the restriction of CellCollective inhibition of pyruvate instead of glucose)
- adhA [cytosol]: symbol S_37; initial 0; levels 0-1. alcohol dehydrogenase A; KEGG: Cbei_2181
- acetic acid [cytosol]: symbol S_38; initial 0; levels 0-1
- acetyl-p [cytosol]: symbol S_39; initial 0; levels 0-1
- glucose + PTS [cytosol]: symbol S_40; initial 0; levels 0-1
- AbrB [cytosol]: symbol S_41; initial 0; levels 0-1. GenBank locus tag in reference sequence NZ_CP011966.2: X276_01205
- sigH [cytosol]: symbol S_42; initial 0; levels 0-1
- crotonoyl-CoA [cytosol]: symbol S_43; initial 0; levels 0-1
- pfk [cytosol]: symbol S_44; initial 0; levels 0-1; fixed. 6-phosphofructokinase; X276_01370
- acetate [cytosol]: symbol S_45; initial 0; levels 0-1. https://biocyc.org/META/NEW-IMAGE?type=PATHWAY&object=PWY-6594
- spoIIAA [cytosol]: symbol S_46; initial 0; levels 0-1. GenBank locus tag in reference sequence NZ_CP011966.2: X276_22660 spoIIAA is dephophorylated by SPOIIAB -> unfunction; spoIIE phosphorylates spoIIAA and spoIIAA inactivated spoIIAB
- hbd [cytosol]: symbol S_48; initial 0; levels 0-1. 3-hydroxybutyryl-CoA dehydrogenase; K00074; KEGG: Cbei_0325
- buk1 [cytosol]: symbol S_50; initial 0; levels 0-1. Butyrate (acid) producer. GenBank locus tag in reference sequence NZ_CP011966.2: X276_RS01200; KEGG: Cbei_0204, Cbei_4006, Cbei_4609
- pfo [cytosol]: symbol S_51; initial 0; levels 0-1; fixed. pyruvate:ferredoxin (flavodoxin) oxidoreductase; GenBank locus tag in reference sequence NZ_CP011966.2: X276_03990; KEGG: Cbei_4318 (99% identity)
- butanal [cytosol]: symbol S_52; initial 0; levels 0-1. Butyralaldehyde
- thlA [cytosol]: symbol S_53; initial 0; levels 0-1. thiolase, acetyl-CoA acetyltransferase; K00626; KEGG: Cbei_0411
- lactate [cytosol]: symbol S_54; initial 0; levels 0-1. Lactate production occurs only when ferredoxin and hydrogenase level is reduced
- EtfAB [cytosol]: symbol S_55; initial 0; levels 0-1. electron-transferring flavoprotein complex
- ethanol [cytosol]: symbol S_56; initial 0; levels 0-1
- spoIIAB+p [cytosol]: symbol S_57; initial 0; levels 0-1
- butanol [cytosol]: symbol S_58; initial 0; levels 0-1
- lactic acid [cytosol]: symbol S_59; initial 0; levels 0-1
- spo0A+p [cytosol]: symbol S_60; initial 0; levels 0-1. phosphorylated sporulation stage 0 transcription factor.
- butyryl-CoA [cytosol]: symbol S_61; initial 0; levels 0-1. butanoyl-CoA
- adc [cytosol]: symbol S_62; initial 0; levels 0-1. acetoacetate decarboxylase; part of the sol operon; KEGG: Cbei_3835
- spoIIAB [cytosol]: symbol S_63; initial 0; levels 0-1. anti-sigma F factor; Cbei_0813; GenBank locus tag in reference sequence NZ_CP011966.2: X276_22655
- adhB [cytosol]: symbol S_64; initial 0; levels 0-1. alcohol dehydrogenase B; KEGG: Cbei_1722
- pyk [cytosol]: symbol S_65; initial 0; levels 0-1. pyruvate kinase; X276_01375
- butyryl-p [cytosol]: symbol S_66; initial 0; levels 0-1. Butyryl phosphate

Logical rules
- ctfA [cytosol]: level 1 if S_60 = 1; otherwise 0
   inputs: spo0A+p [cytosol] (activates)
- spo0A [cytosol]: level 1 if S_25 = 1 or S_60 = 1; otherwise 0
   inputs: sigK [cytosol] (activates), spo0A+p [cytosol] (activates)
- butyric acid [cytosol]: level 1 if S_66 = 1 and S_16 = 1 and not (S_6 = 1); otherwise 0
   inputs: sporulation [cytosol] (inhibits), butyryl-p [cytosol] (activates), butyrate [cytosol] (activates)
- sporulation [cytosol]: level 1 if S_60 = 1 and not (S_31 = 1) or S_30 = 1 and S_29 = 1 and not (S_31 = 1) or S_14 = 1 and S_29 = 1 and not (S_31 = 1) or S_42 = 1 and not (S_31 = 1) or S_25 = 1 and not (S_31 = 1) and S_29 = 1; otherwise 0
   inputs: cell membrane [cytosol] (inhibits), sigH [cytosol] (activates), sigK [cytosol] (activates), sigG [cytosol] (activates), sigE [cytosol] (activates), spo0A+p [cytosol] (activates), sigA [extracellular] (activates)
- acetone [cytosol]: level 1 if S_62 = 1 and not (S_6 = 1) or S_17 = 1 and not (S_6 = 1); otherwise 0
   inputs: acetoacetate [cytosol] (activates), adc [cytosol] (activates), sporulation [cytosol] (inhibits)
- ack [cytosol]: level 1 if not (S_60 = 1 or S_6 = 1); otherwise 0
   inputs: sporulation [cytosol] (inhibits), spo0A+p [cytosol] (inhibits)
- bcd [cytosol]: level 1 if not (S_60 = 1 or S_6 = 1); otherwise 0
   inputs: sporulation [cytosol] (inhibits), spo0A+p [cytosol] (inhibits)
- ptb [cytosol]: level 1 if not (S_6 = 1 or S_60 = 1); otherwise 0
   inputs: sporulation [cytosol] (inhibits), spo0A+p [cytosol] (inhibits)
- crt [cytosol]: level 1 if not (S_6 = 1 or S_60 = 1); otherwise 0
   inputs: sporulation [cytosol] (inhibits), spo0A+p [cytosol] (inhibits)
- sigF [cytosol]: level 1 if S_49 = 1 and not (S_63 = 1 and not (S_49 = 1)) or S_42 = 1 and not (S_63 = 1 and not (S_49 = 1)); otherwise 0
   inputs: spoIIAB [cytosol] (inhibits), sigH [cytosol] (activates), spoIIE [extracellular] (dual effect)
- sigG [cytosol]: level 1 if S_30 = 1; otherwise 0
   inputs: sigE [cytosol] (activates)
- ferredoxin [cytosol]: level 1 if S_34 = 1; otherwise 0
   inputs: EtfAB [cytosol] (inhibits), Rnf [cytosol] (activates)
- butyrate [cytosol]: level 1 if S_50 = 1 and not (S_16 = 1) or S_10 = 1 and not (S_16 = 1) or S_40 = 1 and not (S_16 = 1); otherwise 0
   inputs: glucose + PTS [cytosol] (activates), ptb [cytosol] (activates), buk1 [cytosol] (activates), butyrate [cytosol] (inhibits)
- acetoacetate [cytosol]: level 1 if S_20 = 1 or S_1 = 1 or S_28 = 1; otherwise 0
   inputs: acetoacetyl-CoA [cytosol] (activates), ctfA [cytosol] (activates), ctfB [cytosol] (activates)
- pta [cytosol]: level 1 if not (S_60 = 1 or S_6 = 1); otherwise 0
   inputs: sporulation [cytosol] (inhibits), spo0A+p [cytosol] (inhibits)
- acetoacetyl-CoA [cytosol]: level 1 if S_26 = 1 or S_48 = 1 or S_28 = 1 or S_53 = 1; otherwise 0
   inputs: thlA [cytosol] (activates), acetyl-CoA [cytosol] (activates), hbd [cytosol] (activates), ctfB [cytosol] (activates)
- bdhAB [cytosol]: level 1 if S_60 = 1; otherwise 0
   inputs: spo0A+p [cytosol] (activates)
- spoIIA+p [cytosol]: level 1 if S_63 = 1 and S_46 = 1; otherwise 0
   inputs: spoIIAB [cytosol] (activates), spoIIAA [cytosol] (activates)
- sigK [cytosol]: level 1 if S_14 = 1; otherwise 0
   inputs: sigG [cytosol] (activates)
- acetyl-CoA [cytosol]: level 1 if S_53 = 1 or S_36 = 1 or S_45 = 1 and S_20 = 1 or S_51 = 1; otherwise 0
   inputs: pyruvate [cytosol] (activates), pfo [cytosol] (activates), thlA [cytosol] (activates), acetate [cytosol] (activates), acetoacetyl-CoA [cytosol] (activates)
- 3-hydroxybutyryl-CoA [cytosol]: level 1 if S_48 = 1 or S_20 = 1 or S_11 = 1; otherwise 0
   inputs: crt [cytosol] (activates), acetoacetyl-CoA [cytosol] (activates), hbd [cytosol] (activates)
- ctfB [cytosol]: level 1 if S_60 = 1; otherwise 0
   inputs: spo0A+p [cytosol] (activates)
- sigE [cytosol]: level 1 if S_13 = 1 or S_60 = 1; otherwise 0
   inputs: sigF [cytosol] (activates), spo0A+p [cytosol] (activates)
- cell membrane [cytosol]: level 1 if S_16 = 1 and not (S_7 = 1 or S_56 = 1) or S_22 = 1 and not (S_58 = 1 or S_7 = 1 or S_56 = 1); otherwise 0
   inputs: butanol [cytosol] (inhibits), acetone [cytosol] (inhibits), glucose [extracellular] (activates), ethanol [cytosol] (inhibits), butyrate [cytosol] (activates)
- acetaldehyde [cytosol]: level 1 if S_35 = 1 or S_26 = 1; otherwise 0
   inputs: acetyl-CoA [cytosol] (activates), ald [cytosol] (activates)
- ald [cytosol]: level 1 if S_25 = 1 or S_60 = 1; otherwise 0
   inputs: sigK [cytosol] (activates), spo0A+p [cytosol] (activates)
- pyruvate [cytosol]: level 1 if S_33 = 1 or S_18 = 1 or S_40 = 1 or S_65 = 1 or S_5 = 1; otherwise 0
   inputs: gap-pgk-tpi-pgm- X276_23705-eno [cytosol] (activates), glucose + PTS [cytosol] (activates), pgi [cytosol] (activates), fba [cytosol] (activates), pyk [cytosol] (activates)
- adhA [cytosol]: level 1 if S_60 = 1; otherwise 0
   inputs: spo0A+p [cytosol] (activates)
- acetic acid [cytosol]: level 1 if S_39 = 1 and S_45 = 1 and not (S_6 = 1); otherwise 0
   inputs: acetyl-p [cytosol] (activates), sporulation [cytosol] (inhibits), acetate [cytosol] (activates)
- acetyl-p [cytosol]: level 1 if S_26 = 1; otherwise 0
   inputs: acetyl-CoA [cytosol] (activates)
- glucose + PTS [cytosol]: level 1 if S_47 = 1 and S_31 = 1 and S_22 = 1 and not (S_6 = 1 and not (S_31 = 1)) or S_22 = 1 and S_31 = 1 and S_47 = 1 and not (S_6 = 1 and not (S_31 = 1)); otherwise 0
   inputs: cell membrane [cytosol] (dual effect), sporulation [cytosol] (inhibits), PTS [extracellular] (activates), glucose [extracellular] (activates)
- AbrB [cytosol]: level 1 if not (S_60 = 1); otherwise 0
   inputs: spo0A+p [cytosol] (inhibits)
- sigH [cytosol]: level 1 if S_29 = 1; otherwise 0
   inputs: AbrB [cytosol] (inhibits), sigA [extracellular] (activates)
- crotonoyl-CoA [cytosol]: level 1 if S_11 = 1 or S_15 = 1 or S_27 = 1; otherwise 0
   inputs: crt [cytosol] (activates), ferredoxin [cytosol] (activates), 3-hydroxybutyryl-CoA [cytosol] (activates)
- acetate [cytosol]: level 1 if S_8 = 1 or S_40 = 1 and S_7 = 1 or S_19 = 1 and S_7 = 1; otherwise 0
   inputs: acetone [cytosol] (activates), glucose + PTS [cytosol] (activates), pta [cytosol] (activates), ack [cytosol] (activates)
- spoIIAA [cytosol]: level 1 if S_49 = 1 or S_60 = 1 and S_42 = 1; otherwise 0
   inputs: sigH [cytosol] (activates), spoIIE [extracellular] (activates), spo0A+p [cytosol] (activates)
- hbd [cytosol]: level 1 if not (S_6 = 1 or S_60 = 1); otherwise 0
   inputs: sporulation [cytosol] (inhibits), spo0A+p [cytosol] (inhibits)
- buk1 [cytosol]: level 1 if not (S_60 = 1 or S_6 = 1); otherwise 0
   inputs: sporulation [cytosol] (inhibits), spo0A+p [cytosol] (inhibits)
- butanal [cytosol]: level 1 if S_61 = 1 or S_21 = 1 or S_35 = 1; otherwise 0
   inputs: bdhAB [cytosol] (activates), butyryl-CoA [cytosol] (activates), ald [cytosol] (activates)
- thlA [cytosol]: level 1 if S_60 = 1; otherwise 0
   inputs: butyryl-CoA [cytosol] (inhibits), spo0A+p [cytosol] (activates)
- lactate [cytosol]: level 1 if S_36 = 1 and not (S_15 = 1); otherwise 0
   inputs: pyruvate [cytosol] (activates), ferredoxin [cytosol] (inhibits)
- EtfAB [cytosol]: level 1 if S_24 = 1; otherwise 0
   inputs: NADH [extracellular] (activates)
- ethanol [cytosol]: level 1 if S_37 = 1 and not (S_35 = 1 or S_6 = 1) or S_32 = 1 and not (S_35 = 1 or S_6 = 1) or S_64 = 1 and not (S_35 = 1 or S_6 = 1); otherwise 0
   inputs: adhA [cytosol] (activates), adhB [cytosol] (activates), sporulation [cytosol] (inhibits), acetaldehyde [cytosol] (activates), ald [cytosol] (inhibits)
- spoIIAB+p [cytosol]: level 1 if S_63 = 1 and S_3 = 1 or S_3 = 1 and S_63 = 1; otherwise 0
   inputs: spoIIAB [cytosol] (activates), phosphorylation [extracellular] (activates)
- butanol [cytosol]: level 1 if S_21 = 1 and not (S_6 = 1) or S_64 = 1 and not (S_6 = 1) or S_12 = 1 and not (S_6 = 1) or S_52 = 1 and not (S_6 = 1) or S_37 = 1 and not (S_6 = 1); otherwise 0
   inputs: adhA [cytosol] (activates), adhB [cytosol] (activates), bdhAB [cytosol] (activates), sporulation [cytosol] (inhibits), butanal [cytosol] (activates), NAD(P)H [extracellular] (activates)
- lactic acid [cytosol]: level 1 if S_54 = 1 and not (S_6 = 1); otherwise 0
   inputs: sporulation [cytosol] (inhibits), lactate [cytosol] (activates)
- spo0A+p [cytosol]: level 1 if S_2 = 1 and S_3 = 1 and not (S_6 = 1) or S_29 = 1 and S_2 = 1 and S_3 = 1 and not (S_6 = 1) or S_3 = 1 and S_2 = 1 and not (S_6 = 1); otherwise 0
   inputs: spo0A [cytosol] (activates), phosphorylation [extracellular] (activates), sporulation [cytosol] (inhibits), sigA [extracellular] (activates)
- butyryl-CoA [cytosol]: level 1 if S_9 = 1 or S_16 = 1 and S_20 = 1 or S_35 = 1 or S_55 = 1 or S_43 = 1; otherwise 0
   inputs: bcd [cytosol] (activates), acetoacetyl-CoA [cytosol] (activates), crotonoyl-CoA [cytosol] (activates), EtfAB [cytosol] (activates), ald [cytosol] (activates), butyrate [cytosol] (activates)
- adc [cytosol]: level 1 if S_60 = 1; otherwise 0
   inputs: spo0A+p [cytosol] (activates)
- spoIIAB [cytosol]: level 1 if S_60 = 1 and S_42 = 1 and not (S_46 = 1 and S_49 = 1); otherwise 0
   inputs: sigH [cytosol] (activates), spoIIAA [cytosol] (inhibits), spoIIE [extracellular] (activates), spo0A+p [cytosol] (activates)
- adhB [cytosol]: level 1 if S_60 = 1; otherwise 0
   inputs: spo0A+p [cytosol] (activates)
- pyk [cytosol]: level 1 if S_44 = 1; otherwise 0
   inputs: pfk [cytosol] (activates)
- butyryl-p [cytosol]: level 1 if S_61 = 1; otherwise 0
   inputs: butyryl-CoA [cytosol] (activates)